Left side:
- 4 x nitric oxide: CHEBI:16480; formula NO, charge 0; SMILES [N]=O
- O2 [dioxygen]: CHEBI:15379; formula O2, charge 0; SMILES O=O
- 2 x H2O [water]: CHEBI:15377; formula H2O, charge 0; SMILES O
Right side:
- 4 x nitrite: CHEBI:16301; formula NO2, charge -1; SMILES O=N[O-]
- 4 x H(+) [hydron]: CHEBI:15378; formula H, charge 1; SMILES [H+]
Reaction SMILES (left to right): [N]=O.[N]=O.[N]=O.[N]=O.O=O.[H]O[H].[H]O[H]>>O=N[O-].O=N[O-].O=N[O-].O=N[O-].[H+].[H+].[H+].[H+]
Status: approved, chemically balanced.

Enzymes curated in Swiss-Prot (4 proteins, 4 organisms):
- Homo sapiens (Human): CP, Ceruloplasmin (P00450; physiological direction left-to-right; experimental; PMID:29183916)
- Mus musculus (Mouse): Cp, Ceruloplasmin (Q61147; physiological direction left-to-right; by similarity)
- Ovis aries (Sheep): CP, Ceruloplasmin (Q9XT27; physiological direction left-to-right; by similarity)
- Rattus norvegicus (Rat): Cp, Ceruloplasmin (P13635; physiological direction left-to-right; by similarity)

Literature: PMID:16906150

These participants make up RHEA:78539: 4 nitric oxide + O2 + 2 H2O = 4 nitrite + 4 H(+)
